RHEA:38007: 2-methyl-6-phytyl-1,4-hydroquinone methyltransferase

Enzyme classification: EC 2.1.1.295, 2-methyl-6-phytyl-1,4-hydroquinone methyltransferase
Equation: 6-geranylgeranyl-2-methylbenzene-1,4-diol + S-adenosyl-L-methionine = 6-geranylgeranyl-2,3-dimethylbenzene-1,4-diol + S-adenosyl-L-homocysteine + H(+)
Left side:
- 6-geranylgeranyl-2-methylbenzene-1,4-diol [2-methyl-6-geranylgeranyl-1,4-benzoquinol]: CHEBI:75411; formula C27H40O2, charge 0; SMILES CC(C)=CCC/C(C)=C/CC/C(C)=C/CC/C(C)=C/Cc1cc(O)cc(C)c1O
- S-adenosyl-L-methionine [S-adenosyl-L-methionine zwitterion]: CHEBI:59789; formula C15H23N6O5S, charge 1; SMILES C[S+](CC[C@H]([NH3+])C(=O)[O-])C[C@H]1O[C@@H](n2cnc3c(N)ncnc32)[C@H](O)[C@@H]1O
Right side:
- 6-geranylgeranyl-2,3-dimethylbenzene-1,4-diol [2,3-dimethyl-6-geranylgeranyl-1,4-benzoquinol]: CHEBI:75412; formula C28H42O2, charge 0; SMILES CC(C)=CCC/C(C)=C/CC/C(C)=C/CC/C(C)=C/Cc1cc(O)c(C)c(C)c1O
- S-adenosyl-L-homocysteine [S-adenosyl-L-homocysteine zwitterion]: CHEBI:57856; formula C14H20N6O5S, charge 0; SMILES Nc1ncnc2c1ncn2[C@@H]1O[C@H](CSCC[C@H]([NH3+])C(=O)[O-])[C@@H](O)[C@H]1O
- H(+) [hydron]: CHEBI:15378; formula H, charge 1; SMILES [H+]
Reaction SMILES (left to right): CC(C)=CCC/C(C)=C/CC/C(C)=C/CC/C(C)=C/CC1=C(O)C(C)=CC(O)=C1.C[S+](CC[C@H]([NH3+])C(=O)[O-])C[C@H]1O[C@@H](N2C=NC3=C2N=CN=C3N)[C@H](O)[C@@H]1O>>CC(C)=CCC/C(C)=C/CC/C(C)=C/CC/C(C)=C/CC1=C(O)C(C)=C(C)C(O)=C1.NC1=NC=NC2=C1N=CN2[C@@H]1O[C@H](CSCC[C@H]([NH3+])C(=O)[O-])[C@@H](O)[C@H]1O.[H+]
Status: approved, chemically balanced.
Gene Ontology function: GO:0102550 2-methyl-6-geranylgeranyl-1,4-benzoquinol methyltransferase activity
Cross-references: MetaCyc RXN-14917; KEGG R10710

Enzymes curated in Swiss-Prot (5 proteins, 4 organisms):
- Arabidopsis thaliana (Mouse-ear cress): VTE3, 2-methyl-6-phytyl-1,4-hydroquinone methyltransferase, chloroplastic (Q9LY74; experimental; PMID:14508009)
- Synechocystis sp. (strain ATCC 27184 / PCC 6803 / Kazusa): sll0418, 2-methyl-6-phytyl-1,4-hydroquinone methyltransferase (P74388; experimental; PMID:11821038)
- Oryza sativa subsp. japonica (Rice): Os12g0615400, 2-methyl-6-phytyl-1,4-hydroquinone methyltransferase 2, chloroplastic (Q2QM69); ARSM2, 2-methyl-6-phytyl-1,4-hydroquinone methyltransferase 1, chloroplastic (Q6ZLD3)
- Spinacia oleracea (Spinach): 2-methyl-6-phytyl-1,4-hydroquinone methyltransferase, chloroplastic (P23525)

Literature: PMID:14508009, PMID:18844774
